shikimate O-hydroxycinnamoyltransferase
Rhea reaction RHEA:12124

Enzyme classification: EC 2.3.1.133, shikimate O-hydroxycinnamoyltransferase
Equation: shikimate + 4-coumaroyl-CoA = trans-4-coumaroylshikimate + CoA
Left side:
- shikimate: CHEBI:36208; formula C7H9O5, charge -1; SMILES O=C([O-])C1=C[C@@H](O)[C@@H](O)[C@H](O)C1
- 4-coumaroyl-CoA [4-coumaroyl-CoA(4−)]: CHEBI:57355; formula C30H38N7O18P3S, charge -4; SMILES CC(C)(COP(=O)([O-])OP(=O)([O-])OC[C@H]1O[C@@H](n2cnc3c(N)ncnc32)[C@H](O)[C@@H]1OP(=O)([O-])[O-])[C@@H](O)C(=O)NCCC(=O)NCCSC(=O)C=Cc1ccc(O)cc1
Right side:
- trans-4-coumaroylshikimate [4-coumaroylshikimate]: CHEBI:57768; formula C16H15O7, charge -1; SMILES O=C(/C=C/c1ccc(O)cc1)O[C@@H]1CC(C(=O)[O-])=C[C@@H](O)[C@H]1O
- CoA [coenzyme A(4−)]: CHEBI:57287; formula C21H32N7O16P3S, charge -4; SMILES CC(C)(COP(=O)([O-])OP(=O)([O-])OC[C@H]1O[C@@H](n2cnc3c(N)ncnc32)[C@H](O)[C@@H]1OP(=O)([O-])[O-])[C@@H](O)C(=O)NCCC(=O)NCCS
Reaction SMILES (left to right): O=C([O-])C1=C[C@@H](O)[C@@H](O)[C@H](O)C1.CC(C)(COP(=O)([O-])OP(=O)([O-])OC[C@H]1O[C@@H](N2C=NC3=C2N=CN=C3N)[C@H](O)[C@@H]1OP(=O)([O-])[O-])[C@@H](O)C(=O)NCCC(=O)NCCSC(=O)C=CC1=CC=C(O)C=C1>>O=C(/C=C/C1=CC=C(O)C=C1)O[C@@H]1CC(C(=O)[O-])=C[C@@H](O)[C@H]1O.CC(C)(COP(=O)([O-])OP(=O)([O-])OC[C@H]1O[C@@H](N2C=NC3=C2N=CN=C3N)[C@H](O)[C@@H]1OP(=O)([O-])[O-])[C@@H](O)C(=O)NCCC(=O)NCCS
Status: approved, chemically balanced.
Gene Ontology function: GO:0047172 shikimate O-hydroxycinnamoyltransferase activity
Cross-references: MetaCyc 2.3.1.133-RXN; KEGG R02416
Comment: Published in: Inactivation and kinetic characterization of hydroxycinnamoyl-CoA:hydroaromatic acid O-hydroxycinnamoyltransferases from Cichorium endivia and Phoenix dactylifera Lotfy, S.; Plant Physiol. Biochem. 33, 423-431 (1995).

Enzymes curated in Swiss-Prot (2 proteins, 2 organisms):
- Arabidopsis thaliana (Mouse-ear cress): HST, Shikimate O-hydroxycinnamoyltransferase (Q9FI78; experimental; PMID:15161961, PMID:27805809)
- Nicotiana tabacum (Common tobacco): HST, Shikimate O-hydroxycinnamoyltransferase (Q8GSM7; experimental; PMID:12381722, PMID:15161961)

Literature: PMID:12381722, PMID:15161961
